Reaction catalysed:
- Endonucleolytic cleavage to nucleoside 3'-phosphates and 3'-phosphooligonucleotide end-products
Cofactors recorded on its proteins: Ca(2+) (9)

Swiss-Prot proteins (16 in 16 organisms):
- Bos taurus (Bovine): SND1 (Q863B3)
- Drosophila melanogaster (Fruit fly): Tudor-SN (Q9W0S7)
- Homo sapiens (Human): SND1 (Q7KZF4)
- Mus musculus (Mouse): Snd1 (Q78PY7)
- Pongo abelii (Sumatran orangutan) (Pongo pygmaeus abelii): SND1 (Q5REU4)
- Rattus norvegicus (Rat): Snd1 (Q66X93)
- Shigella flexneri: nuc (P29769)
- Staphylococcus aureus: nuc (P00644)
- Staphylococcus aureus (strain COL): nuc (Q5HHM4)
- Staphylococcus aureus (strain MRSA252): nuc (Q6GIK1)
- Staphylococcus aureus (strain MSSA476): nuc (Q6GB41)
- Staphylococcus aureus (strain MW2): nuc (Q8NXI6)
- Staphylococcus aureus (strain Mu50 / ATCC 700699): nuc (Q99VJ0)
- Staphylococcus aureus (strain N315): nuc (Q7A6P2)
- Staphylococcus hyicus: nucH (P43270)
- Staphylococcus intermedius: nucI (P43269)

This is EC 3.1.31.1, micrococcal nuclease.
Other names: micrococcal endonuclease
Class: Hydrolases (EC 3.-.-.-) > Acting on ester bonds (EC 3.1.-.-) > Endoribonucleases active with either ribo- or deoxyribonucleic acids and producing 3'-phosphomonoesters (EC 3.1.31.-)
Comments:
- Hydrolyzes double- or single-stranded substrate.
- Similar enzymes: Chlamydomonas nuclease, spleen phosphodiesterase, spleen endonuclease.
- Formerly EC 3.1.4.7.
